7-(2-(cyclopropylmethoxy)-6-hydroxyphenyl)-5-(3-piperidinyl)-1,4-dihydro-2H-pyrido(2,3-d)(1,3)oxazin-2-one
organism not stated, Comparative Toxicogenomics Database, MeSH C502972

7-(2-(cyclopropylmethoxy)-6-hydroxyphenyl)-5-(3-piperidinyl)-1,4-dihydro-2H-pyrido(2,3-d)(1,3)oxazin-2-one results in decreased activity of protein:
- IKBKB (PMID 20190013)
